CACNA1G (calcium channel, voltage-dependent, T type, alpha 1G subunit)
Signalling relations curated in SPIKE. Organism: Homo sapiens.

- Interacts with: UBQLN4 (IP) [PMID 16713569]